Text mining of the figure suggests these Homo sapiens genes: SMO, PTCH2, PTCH1, GLI1, NANOG

Caption: The hedgehog (Hh) signaling pathway and FAK cooperation with NANOG and p53 in the CSC phenotype. In the absence of Hh, the PTCH1 and PTCH2 receptors inhibit the activity of the SMO transmembrane protein. When Hh binds to PTCH1/2, the inhibition of SMO is released. Activated GLI1 is transported to the nucleus, where it binds to the NANOG promoter. NANOG is also regulated positively by FAK (which forms a negative feedback loop) and negatively by p53 (which forms a positive feedback loop).
Paper: The role of NANOG transcriptional factor in the development of malignant phenotype of cancer cells. Natalia Gawlik-Rzemieniewska, et al. Cancer Biol Ther. 2016 Jan;17(1):1-10. PMC4848008, F2
Pathway figure: The hedgehog (Hh) signaling pathway and FAK cooperation with NANOG and p53 in the CSC phenotype
